Drug group: 5-HT4-receptor antagonist
KEGG drug group DG01559

## Class
- Gastrointestinal agent

## Members
- Tegaserod
- D06056  Tegaserod (USAN/INN)
- D02730  Tegaserod maleate (USAN)
- D05471  Piboserod hydrochloride (USAN)
- D05941  Sulamserod hydrochloride (USAN)
